EC 1.14.14.176: taxadiene 5alpha-hydroxylase

Class: Oxidoreductases (EC 1.-.-.-) > Acting on paired donors, with incorporation or reduction of molecular oxygen. The oxygen incorporated need not be derived from O2 (EC 1.14.-.-) > With reduced flavin or flavoprotein as one donor, and incorporation of one atom of oxygen (EC 1.14.14.-)
Reaction catalysed:
- taxa-4(5),11(12)-diene + reduced [NADPH--hemoprotein reductase] + O2 = taxa-4(20),11-dien-5alpha-ol + oxidized [NADPH--hemoprotein reductase] + H2O + H(+)
Rhea reactions: taxa-4(5),11(12)-diene + reduced [NADPH--hemoprotein reductase] + O2 = taxa-4(20),11-dien-5alpha-ol + oxidized [NADPH--hemoprotein reductase] + H2O + H(+) (RHEA:14049)
Comments:
- This microsomal cytochrome-P450 (heme-thiolate) enzyme is involved in the biosynthesis of the diterpenoid antineoplastic drug taxol (paclitaxel).
- The reaction includes rearrangement of the 4(5)-double bond to a 4(20)-double bond, possibly through allylic oxidation.
- Formerly EC 1.14.99.37.
Cofactors recorded on its proteins: heme (2)
Pathways recorded on its proteins:
- Alkaloid biosynthesis; taxol biosynthesis (1)
- Alkaloid biosynthesis; taxol biosynthesis; taxa-4(20),11-dien-5alpha-ol from geranylgeranyl diphosphate (1)

Swiss-Prot proteins (2 in 2 organisms):
- Taxus chinensis (Chinese yew) (Taxus wallichiana var. chinensis): T5aOH (A0AA38CDN5)
- Taxus cuspidata (Japanese yew): T5aOH (Q6WG30)
